Rab3il1 (RAB3A interacting protein (rabin3)-like 1)
Mus musculus, PhosphoSitePlus regulatory sites

Protein type: GEF; GEF, Rab
UniProt: Q8VDV3

Modified sites with a known effect (1):
- S169 phosphorylation: VITSTPAsPNRELHP | domain Sec2p | process: exocytosis, induced; cell differentiation, induced | note: required for myogenesis and promotes IL-6 secretion in skeletal muscle | PMID 28096466
